iEcHS_1320: Inorganic Ion Transport and Metabolism
Organism: Escherichia coli HS
116 reactions and 74 genes.

- Silver [cytosol] + H+ [extracellular space] -> Silver [extracellular space] + H+ [cytosol]. Silver transport out via proton antiport, encoded by cusC [EcHS_A0619] and cusF [EcHS_A0620] and cusB [EcHS_A0621] and cusA [EcHS_A0622]. MetaNetX MNXR95620.
- 2 Aerobactin + FADH2 -> 2 Aerobactin minus Fe3 + FAD + 2 Fe2+ + 2 H+ in the cytosol. Aerobactin reductase, no gene assigned. MetaNetX MNXR95924.
- Aerobactin minus Fe3 [cytosol] + H+ [periplasm] -> Aerobactin minus Fe3 [periplasm] + H+ [cytosol]. Aerobactin secretion (to periplasm), no gene assigned. MetaNetX MNXR95931.
- Fe2+ [cytosol] + H+ [periplasm] -> Fe2+ [periplasm] + H+ [cytosol]. Iron (Fe+2) transport out via proton antiport (periplasm), encoded by fieF [EcHS_A4145]. Rhea 29441, 29439; MetaNetX MNXR99506.
- 4 Fe2+ + 4 H+ + O2 -> 4 Iron (Fe3+) + 2 H2O in the periplasm. Ferroxidase (EC 1.16.3.1), encoded by cueO [EcHS_A0126]. Rhea 11437, 11149; KEGG R00078; MetaNetX MNXR99561.
- ATP [cytosol] + Iron (Fe3+) [periplasm] + H2O [cytosol] -> ADP [cytosol] + Iron (Fe3+) [cytosol] + H+ [cytosol] + Phosphate [cytosol]. Iron (III) transport via ABC system (periplasm to cytoplasm) (EC 3.6.3.30), no gene assigned. Rhea 12335, 12332; MetaNetX MNXR99525.
- ATP [cytosol] + Fe2+ [periplasm] + H2O [cytosol] -> ADP [cytosol] + Fe2+ [cytosol] + H+ [cytosol] + Phosphate [cytosol]. Iron (II) transport via ABC system (periplasm), encoded by feoB [EcHS_A3606]. MetaNetX MNXR99504.
- Fe2+ [periplasm] + H+ [periplasm] -> Fe2+ [cytosol] + H+ [cytosol]. Iron (II) transport in via proton symport (periplasm), encoded by mntH [EcHS_A2529]. Rhea 29579, 29582; MetaNetX MNXR99501.
- Fe2+ [periplasm] -> Fe2+ [cytosol]. Iron (+2) transport in via permease (no H+), encoded by zupT [EcHS_A3217]. Rhea 28488, 28487; MetaNetX MNXR99505.
- 2 Aerobactin + Reduced FMN -> 2 Aerobactin minus Fe3 + 2 Fe2+ + FMN + 2 H+ in the cytosol. Aerobactin reductase, no gene assigned. MetaNetX MNXR95925.
- 2 Aerobactin + Reduced riboflavin -> 2 Aerobactin minus Fe3 + 2 Fe2+ + 2 H+ + Riboflavin in the cytosol. Aerobactin reductase, no gene assigned. MetaNetX MNXR95926.
- Aerobactin minus Fe3 + Iron (Fe3+) -> Aerobactin in the extracellular space. Aerobactin Fe-loading reaction (spontaneous), spontaneous (no gene). MetaNetX MNXR95928.
- Calcium [cytosol] + H+ [periplasm] -> Calcium [periplasm] + H+ [cytosol]. Calcium (Ca+2) transport out via proton antiport (periplasm), encoded by EcHS_A1324. MetaNetX MNXR96437.
- Calcium [cytosol] + Sodium [periplasm] <-> Calcium [periplasm] + Sodium [cytosol]. Calcium / sodium antiporter (1:1), encoded by EcHS_A3389. Rhea 29258, 29256; MetaNetX MNXR96460.
- ATP [cytosol] + Cu+ [cytosol] + H2O [cytosol] -> ADP [cytosol] + Cu+ [periplasm] + H+ [cytosol] + Phosphate [cytosol]. Copper (Cu +1) ABC transporter (periplasm) (EC 3.6.3.54), encoded by copA [EcHS_A0563]. Rhea 25795, 25794; MetaNetX MNXR96949.
- 4 Cu+ + 4 H+ + O2 -> 4 Copper + 2 H2O in the periplasm. Cuprous Oxidase (Cu+1) (EC 1.16.3), encoded by cueO [EcHS_A0126]. Rhea 30086, 30085; MetaNetX MNXR96948.
- Copper [periplasm] -> Copper [cytosol]. Copper transport in via permease (no H+), encoded by zupT [EcHS_A3217]. Rhea 28705, 28706; MetaNetX MNXR96951.
- ATP [cytosol] + Copper [cytosol] + H2O [cytosol] -> ADP [cytosol] + Copper [periplasm] + H+ [cytosol] + Phosphate [cytosol]. Copper (Cu+2) ABC transporter (periplasm) (EC 3.6.3.4), encoded by cadA [EcHS_A3668]. Rhea 10376, 10377; MetaNetX MNXR96950.
- Hydrogen cyanide + Thiosulfate -> H+ + Sulfite + Thiocyanate in the periplasm. Cyanide sulfurtransferase (periplasmic) (EC 2.8.1.1), encoded by pspE [EcHS_A1423]. Rhea 16883, 16884; KEGG R01931; MetaNetX MNXR138187.
- 2 Chloride [periplasm] + H+ [cytosol] -> 2 Chloride [cytosol] + H+ [periplasm]. Chloride transport out via proton antiport (2:1) (periplasm), encoded by clcA [EcHS_A0159] or EcHS_A1666. Rhea 29569, 29567; MetaNetX MNXR96796.
- Reduced FMN + Isethionic acid + O2 -> FMN + Glycolaldehyde + H2O + H+ + Sulfite in the cytosol. FMNH2-dependent monooxygenase (EC 1.14.14.5), encoded by ssuD [EcHS_A1044]. Rhea 29718, 29715; MetaNetX MNXR99485.
- Reduced FMN + Methanesulfonate + O2 -> Formaldehyde + FMN + H2O + H+ + Sulfite in the cytosol. FMNH2-dependent monooxygenase (methanesulfonate) (EC 1.14.14.34, 1.14.14.5), encoded by ssuD [EcHS_A1044]. Rhea 29307, 29309; KEGG R10206; MetaNetX MNXR99487.
- Ethanesulfonate + Reduced FMN + O2 -> Acetaldehyde + FMN + H2O + H+ + Sulfite in the cytosol. FMNH2-dependent monooxygenase (ethanesulfonate), encoded by ssuD [EcHS_A1044]. Rhea 29730, 29727; MetaNetX MNXR99489.
- Butanesulfonate + Reduced FMN + O2 -> Butanal + FMN + H2O + H+ + Sulfite in the cytosol. FMNH2-dependent monooxygenase (butanesulfonate) (EC 1.14.14.5), encoded by ssuD [EcHS_A1044]. MetaNetX MNXR99491.
- Reduced FMN + O2 + Sulfoacetate -> FMN + Glyoxylate + H2O + H+ + Sulfite in the cytosol. FMNH2-dependent monooxygenase (sulfoacetate), encoded by ssuD [EcHS_A1044]. Rhea 29312, 29311; MetaNetX MNXR99495.
- 2 Coprogen + FADH2 -> 2 Coprogen unloaded (no Fe(III)) + FAD + 2 Fe2+ + 2 H+ in the cytosol. Coprogen(Fe(III)) reductase, no gene assigned. MetaNetX MNXR96868.
- Coprogen unloaded (no Fe(III)) [cytosol] + H+ [periplasm] -> Coprogen unloaded (no Fe(III)) [periplasm] + H+ [cytosol]. Coprogen unloaded secretion, no gene assigned. MetaNetX MNXR96872.
- Coprogen unloaded (no Fe(III)) [periplasm] + H+ [periplasm] -> Coprogen unloaded (no Fe(III)) [extracellular space] + H+ [cytosol]. Coprogen unloaded secretion (extracellular), no gene assigned. MetaNetX MNXR96871.
- Coprogen unloaded (no Fe(III)) + Iron (Fe3+) -> Coprogen in the extracellular space. Coprogen Fe-loading reaction (spontaneaous), spontaneous (no gene). MetaNetX MNXR96874.
- 2 Coprogen + Reduced FMN -> 2 Coprogen unloaded (no Fe(III)) + 2 Fe2+ + FMN + 2 H+ in the cytosol. Coprogen(Fe(III)) reductase, no gene assigned. MetaNetX MNXR96869.
- ATP [cytosol] + Ferric 2,3-dihydroxybenzoylserine [periplasm] + H2O [cytosol] -> ADP [cytosol] + Ferric 2,3-dihydroxybenzoylserine [cytosol] + H+ [cytosol] + Phosphate [cytosol]. Ferric 2,3-dihydroxybenzoylserine transport via ABC system (periplasm), encoded by fepB [EcHS_A0643] and fepC [EcHS_A0639] and fepD [EcHS_A0641] and fepG [EcHS_A0640]. MetaNetX MNXR99511.
- Ferric 2,3-dihydroxybenzoylserine -> 2,3-dihydroxybenzoylserine + Iron (Fe3+) in the cytosol. Release of Fe(III) from ferric 2,3-dihydroxybenzoylserine, no gene assigned. MetaNetX MNXR99510.
- 2 Coprogen + Reduced riboflavin -> 2 Coprogen unloaded (no Fe(III)) + 2 Fe2+ + 2 H+ + Riboflavin in the cytosol. Coprogen(Fe(III)) reductase, no gene assigned. MetaNetX MNXR96870.
- ATP [cytosol] + Fe(III)hydroxamate [periplasm] + H2O [cytosol] -> ADP [cytosol] + Fe(III)hydroxamate [cytosol] + H+ [cytosol] + Phosphate [cytosol]. Ferric-dicitrate transport via ABC system (periplasm), encoded by fhuB [EcHS_A0157] and fhuC [EcHS_A0155] and fhuD [EcHS_A0156]. MetaNetX MNXR99519.
- FADH2 + 2 Fe(III)hydroxamate -> FAD + 2 Fe2+ + 2 Fe(III)hydoxamate, unloaded + 2 H+ in the cytosol. Fe(III)hydroxamate reductase, no gene assigned. MetaNetX MNXR99514.
- Fe(III)hydoxamate, unloaded [cytosol] + H+ [periplasm] -> Fe(III)hydoxamate, unloaded [periplasm] + H+ [cytosol]. Fe(III)hydroxamate unloaded secretion, no gene assigned. MetaNetX MNXR99517.
- Fe(III)hydoxamate, unloaded [periplasm] + H+ [periplasm] -> Fe(III)hydoxamate, unloaded [extracellular space] + H+ [cytosol]. Fe(III)hydroxamate unloaded secretion (extracellular), no gene assigned. MetaNetX MNXR99518.
- Iron (Fe3+) + Fe(III)hydoxamate, unloaded -> Fe(III)hydroxamate in the extracellular space. Fe(III) hydroxamate Fe-loading reaction (spontaneaous), spontaneous (no gene). MetaNetX MNXR99520.
- 2 Fe(III)hydroxamate + Reduced FMN -> 2 Fe2+ + 2 Fe(III)hydoxamate, unloaded + FMN + 2 H+ in the cytosol. Fe(III)hydroxamate reductase, no gene assigned. MetaNetX MNXR99515.
- 2 Fe(III)hydroxamate + Reduced riboflavin -> 2 Fe2+ + 2 Fe(III)hydoxamate, unloaded + 2 H+ + Riboflavin in the cytosol. Fe(III)hydroxamate reductase, no gene assigned. MetaNetX MNXR99516.
- ATP [cytosol] + Ferrichrome [periplasm] + H2O [cytosol] -> ADP [cytosol] + Ferrichrome [cytosol] + H+ [cytosol] + Phosphate [cytosol]. Ferrichrome transport via ABC system (periplasm) (EC 3.6.3.34), encoded by fhuB [EcHS_A0157] and fhuC [EcHS_A0155] and fhuD [EcHS_A0156]. MetaNetX MNXR99535.
- FADH2 + 2 Ferrichrome -> FAD + 2 Fe2+ + 2 Ferrichrome minus Fe(III) + 2 H+ in the cytosol. Ferrichrome reductase, no gene assigned. MetaNetX MNXR99530.
- Ferrichrome minus Fe(III) [cytosol] + H+ [periplasm] -> Ferrichrome minus Fe(III) [periplasm] + H+ [cytosol]. Ferrichrome (minus Fe) secretion (to periplasm), no gene assigned. MetaNetX MNXR99534.
- Ferrichrome minus Fe(III) [periplasm] + H+ [periplasm] -> Ferrichrome minus Fe(III) [extracellular space] + H+ [cytosol]. Ferrichrome (minus Fe) secretion (to extracellular), no gene assigned. MetaNetX MNXR99533.
- Iron (Fe3+) + Ferrichrome minus Fe(III) -> Ferrichrome in the extracellular space. Ferrichrome Fe(III)-loading reaction (spontaneous), spontaneous (no gene). MetaNetX MNXR99536.
- 2 Ferrichrome + Reduced FMN -> 2 Fe2+ + 2 Ferrichrome minus Fe(III) + FMN + 2 H+ in the cytosol. Ferrichrome reductase, no gene assigned. MetaNetX MNXR99531.
- 2 Ferrichrome + Reduced riboflavin -> 2 Fe2+ + 2 Ferrichrome minus Fe(III) + 2 H+ + Riboflavin in the cytosol. Ferrichrome reductase, no gene assigned. MetaNetX MNXR99532.
- ATP [cytosol] + Fe-enterobactin [periplasm] + H2O [cytosol] -> ADP [cytosol] + Fe-enterobactin [cytosol] + H+ [cytosol] + Phosphate [cytosol]. Fe-enterobactin transport via ABC system (periplasm) (EC 3.6.3.34), encoded by fepB [EcHS_A0643] and fepC [EcHS_A0639] and fepD [EcHS_A0641] and fepG [EcHS_A0640]. MetaNetX MNXR99546.
- Fe-enterobactin + 3 H2O -> 3 2,3-dihydroxybenzoylserine + Iron (Fe3+) + 3 H+ in the cytosol. Enterochelin Esterase (Fe containing), encoded by fes [EcHS_A0634]. Rhea 30114, 30111; MetaNetX MNXR97935.
- FADH2 + 2 Fe-enterobactin -> 2 Enterochelin + FAD + 2 Fe2+ + 2 H+ in the cytosol. Fe-enterobactin reduction (Fe(III)-unloading), no gene assigned. MetaNetX MNXR99543.
- Enterochelin + 3 H2O -> 3 2,3-dihydroxybenzoylserine + 3 H+ in the cytosol. Enterochelin Esterase (EC 3.1.1), encoded by fes [EcHS_A0634]. Rhea 28021, 28019; MetaNetX MNXR97934.
- Enterochelin + H2O -> 2-3-dihydroxybenzoylserine trimer in the cytosol. Enterobactin hydrolase, encoded by fes [EcHS_A0634]. MetaNetX MNXR97938.
- 2 Fe-enterobactin + Reduced FMN -> 2 Enterochelin + 2 Fe2+ + FMN + 2 H+ in the cytosol. Fe-enterobactin reduction (Fe(III)-unloading), no gene assigned. MetaNetX MNXR99544.
- 2 Fe-enterobactin + Reduced riboflavin -> 2 Enterochelin + 2 Fe2+ + 2 H+ + Riboflavin in the cytosol. Fe-enterobactin reduction (Fe(III)-unloading), no gene assigned. MetaNetX MNXR99545.
- Enterochelin [periplasm] + H+ [periplasm] -> Enterochelin [extracellular space] + H+ [cytosol]. Enterochelin transport (secretion periplasm), encoded by tolC [EcHS_A3213]. MetaNetX MNXR99548.
- Enterochelin + Iron (Fe3+) -> Fe-enterobactin in the extracellular space. Enterobactin Fe(III) binding (spontaneous), spontaneous (no gene). MetaNetX MNXR99547.
- ATP [cytosol] + Generic ferrioxamine-Fe-III [periplasm] + H2O [cytosol] -> ADP [cytosol] + Generic ferrioxamine-Fe-III [cytosol] + H+ [cytosol] + Phosphate [cytosol]. Ferroxamine transport via ABC system (periplasm), encoded by fhuB [EcHS_A0157] and fhuC [EcHS_A0155] and fhuD [EcHS_A0156]. MetaNetX MNXR143100.
- FADH2 + 2 Generic ferrioxamine-Fe-III -> FAD + 2 Fe2+ + 2 Ferroxamine minus Fe(3) + 2 H+ in the cytosol. Ferroxamine reductase, encoded by fhuF [EcHS_A4600]. MetaNetX MNXR143097.
- Ferroxamine minus Fe(3) [cytosol] + H+ [periplasm] -> Ferroxamine minus Fe(3) [periplasm] + H+ [cytosol]. Ferroxamine (minus Fe3) secretion (to periplasm), no gene assigned. MetaNetX MNXR99555.
- Ferroxamine minus Fe(3) [periplasm] + H+ [periplasm] -> Ferroxamine minus Fe(3) [extracellular space] + H+ [cytosol]. Ferroxamine (minus Fe3) secretion (to extracellular), no gene assigned. MetaNetX MNXR99554.
- Iron (Fe3+) + Ferroxamine minus Fe(3) -> Generic ferrioxamine-Fe-III in the extracellular space. Ferroxamine Fe3-loading reaction (spontaneous), spontaneous (no gene). MetaNetX MNXR143101.
- 2 Generic ferrioxamine-Fe-III + Reduced FMN -> 2 Fe2+ + 2 Ferroxamine minus Fe(3) + FMN + 2 H+ in the cytosol. Ferroxamine reductase, encoded by fhuF [EcHS_A4600]. MetaNetX MNXR143098.
- 2 Generic ferrioxamine-Fe-III + Reduced riboflavin -> 2 Fe2+ + 2 Ferroxamine minus Fe(3) + 2 H+ + Riboflavin in the cytosol. Ferroxamine reductase, encoded by fhuF [EcHS_A4600]. MetaNetX MNXR143099.
- ATP [cytosol] + H2O [cytosol] + Mercury charged 2 [cytosol] -> ADP [cytosol] + H+ [cytosol] + Mercury charged 2 [periplasm] + Phosphate [cytosol]. Mercury (Hg+2) ABC transporter (periplasm), encoded by cadA [EcHS_A3668]. MetaNetX MNXR100623.
- H+ [periplasm] + Mercury charged 2 [cytosol] -> H+ [cytosol] + Mercury charged 2 [periplasm]. Mercury (Hg+2) transport out via proton antiport (periplasm), encoded by fieF [EcHS_A4145]. MetaNetX MNXR100624.
- Hydrogen sulfide + 2 O2 -> 2 H+ + Sulfate in the cytosol. Hydrogen sulfide oxidation, no gene assigned. MetaNetX MNXR100493.
- ATP [cytosol] + H2O [cytosol] + Molybdate [periplasm] -> ADP [cytosol] + H+ [cytosol] + Molybdate [cytosol] + Phosphate [cytosol]. Molybdate transport via ABC system (periplasm) (EC 3.6.3.29), encoded by (modA [EcHS_A0817] and modB [EcHS_A0818] and modC [EcHS_A0819]) or (cysA [EcHS_A2558] and cysT [EcHS_A2560] and cysW [EcHS_A2559] and sbp [EcHS_A4148]) or (cysA [EcHS_A2558] and cysP [EcHS_A2561] and cysT [EcHS_A2560] and cysW [EcHS_A2559]). Rhea 22020, 22023; MetaNetX MNXR101689.
- 3 H+ [periplasm] + 2 Sodium [cytosol] -> 3 H+ [cytosol] + 2 Sodium [periplasm]. Sodium proton antiporter (H:NA is 1.5) (periplasm), encoded by nhaB [EcHS_A1289]. Rhea 29249, 29250; MetaNetX MNXR101914.
- 2 H+ [periplasm] + Sodium [cytosol] -> 2 H+ [cytosol] + Sodium [periplasm]. Sodium proton antiporter (H:NA is 2) (periplasm), encoded by nhaA [EcHS_A0019]. Rhea 29252, 29251; MetaNetX MNXR101915.
- H+ [periplasm] + Sodium [cytosol] -> H+ [cytosol] + Sodium [periplasm]. Sodium transport out via proton antiport (cytoplasm to periplasm), encoded by mdfA [EcHS_A0904] or EcHS_A1324. Rhea 29422, 29420; MetaNetX MNXR101803.
- Ammonium [periplasm] <-> Ammonium [cytosol]. Ammonia reversible transport (periplasm), encoded by amt [EcHS_A0528] (can also be spontaneous). Rhea 28749, 28748; MetaNetX MNXR101950.
- Nitrous oxide [periplasm] <-> Nitrous oxide [cytosol]. Nitrious oxide transport (diffusion), spontaneous (no gene). MetaNetX MNXR101797.
- Nitric oxide [periplasm] <-> Nitric oxide [cytosol]. NO transport (diffusion), spontaneous (no gene). MetaNetX MNXR101998.
- O2 [periplasm] <-> O2 [cytosol]. O2 transport via diffusion (periplasm), spontaneous (no gene). MetaNetX MNXR102090.
- 2 H+ [cytosol] + Magnesium [periplasm] <-> 2 H+ [periplasm] + Magnesium [cytosol]. Magnesium (Mg+2) transport in/out via proton antiport (periplasm), no gene assigned. MetaNetX MNXR101508.
- Magnesium [periplasm] -> Magnesium [cytosol]. Magnesium (+2) transport in via diffusion, encoded by corA [EcHS_A4041]. Rhea 29827, 29828; MetaNetX MNXR101507.
- ATP [cytosol] + H2O [cytosol] + Magnesium [periplasm] -> ADP [cytosol] + H+ [cytosol] + Magnesium [cytosol] + Phosphate [cytosol]. Magnesium (Mg+2) ABC transporter (ubtake, periplasm) (EC 3.6.3.2), encoded by mgtA [EcHS_A4497]. Rhea 10261, 10262; MetaNetX MNXR101505.
- H+ [periplasm] + Phosphate [periplasm] <-> H+ [cytosol] + Phosphate [cytosol]. Phosphate reversible transport via symport (periplasm), encoded by pitB [EcHS_A3167]. Rhea 29939, 29941; MetaNetX MNXR102872.
- ATP [cytosol] + H2O [cytosol] + Phosphate [periplasm] -> ADP [cytosol] + H+ [cytosol] + 2 Phosphate [cytosol]. Phosphate transport via ABC system (uptake, periplasm) (EC 3.6.3.27), encoded by pstA [EcHS_A3941] and pstB [EcHS_A3940] and pstC [EcHS_A3942] and pstS [EcHS_A3943]. Rhea 24441, 24442; MetaNetX MNXR102870.
- H+ [periplasm] + Selenite [periplasm] -> H+ [cytosol] + Selenite [cytosol]. Selenite transport via proton symport (periplasm), encoded by cysA [EcHS_A2558] and cysP [EcHS_A2561] and cysT [EcHS_A2560] and cysW [EcHS_A2559]. MetaNetX MNXR104445.
- 4 Reduced glutathione + 2 H+ + Selenite -> Selenodiglutathione + Oxidized glutathione + 3 H2O in the cytosol. Selenate glutathione reductase, no gene assigned. Rhea 34906, 34903; KEGG R09367; MetaNetX MNXR104318.
- Selenodiglutathione + H+ + NADPH -> Glutathiolselenolate + Reduced glutathione + NADP+ in the cytosol. Selenate glutathione reductase II, no gene assigned. MetaNetX MNXR104319.
- Glutathiolselenolate + NADPH -> Reduced glutathione + NADP+ + Selenide in the cytosol. Selenate glutathione reductase III, no gene assigned. MetaNetX MNXR104320.
- Arsenate + 2 Reduced glutathione -> Arsenite + Oxidized glutathione + H2O in the cytosol. Arsenate reductase (EC 1.20.4.1), encoded by arsC2 [EcHS_A3705] and grxB [EcHS_A1187]. MetaNetX MNXR96113.
- Sulfur dioxide [periplasm] <-> Sulfur dioxide [cytosol]. SO2 transport via diffusion (periplasm), spontaneous (no gene). MetaNetX MNXR104456.
- H+ [periplasm] + Sulfate [periplasm] -> H+ [cytosol] + Sulfate [cytosol]. Sulfate transport in via proton symport (periplasm to cytoplasm), encoded by ychM [EcHS_A1311]. Rhea 28575, 28574; MetaNetX MNXR104466.
- ATP [cytosol] + H2O [cytosol] + Sulfate [periplasm] -> ADP [cytosol] + H+ [cytosol] + Phosphate [cytosol] + Sulfate [cytosol]. Sulfate transport via ABC system (periplasm) (EC 3.6.3.25), encoded by (cysA [EcHS_A2558] and cysP [EcHS_A2561] and cysT [EcHS_A2560] and cysW [EcHS_A2559]) or (modA [EcHS_A0817] and modB [EcHS_A0818] and modC [EcHS_A0819]) or (cysA [EcHS_A2558] and cysT [EcHS_A2560] and cysW [EcHS_A2559] and sbp [EcHS_A4148]). Rhea 10192, 10193; MetaNetX MNXR104655.
- ATP [cytosol] + H2O [cytosol] + Thiosulfate [periplasm] -> ADP [cytosol] + H+ [cytosol] + Phosphate [cytosol] + Thiosulfate [cytosol]. Thiosulfate transport via ABC system (periplasm) (EC 3.6.3.25), encoded by (cysA [EcHS_A2558] and cysP [EcHS_A2561] and cysT [EcHS_A2560] and cysW [EcHS_A2559]) or (cysA [EcHS_A2558] and cysT [EcHS_A2560] and cysW [EcHS_A2559] and sbp [EcHS_A4148]). Rhea 29872, 29873; MetaNetX MNXR104964.
- ATP [cytosol] + H2O [cytosol] + Tungstate [periplasm] -> ADP [cytosol] + H+ [cytosol] + Phosphate [cytosol] + Tungstate [cytosol]. Tungstate transport via ABC system (periplasm) (EC 3.6.3.55), encoded by modA [EcHS_A0817] and modB [EcHS_A0818] and modC [EcHS_A0819]. Rhea 35030, 35028; MetaNetX MNXR104978.
- 2 H+ [periplasm] + Selenate [periplasm] -> 2 H+ [cytosol] + Selenate [cytosol]. Selenate transport via proton symport (periplasm), encoded by cysA [EcHS_A2558] and cysP [EcHS_A2561] and cysT [EcHS_A2560] and cysW [EcHS_A2559]. MetaNetX MNXR104328.
- Menaquinol 8 + Selenate -> H2O + Menaquinone 8 + Selenite in the cytosol. Selenate reductase, encoded by ynfE [EcHS_A1660] and EcHS_A1661 and dmsB1 [EcHS_A1662] and dmsC2 [EcHS_A1663]. Rhea 34939, 34940; MetaNetX MNXR104323.
- Iron (Fe3+) + Salmochelin-S4 -> Salmochelin-S4-Fe-III in the extracellular space. Salmochelin S4 Fe III binding spontaneous, spontaneous (no gene). MetaNetX MNXR104257.
- Iron (Fe3+) + Salmochelin-S2 -> Salmochelin-S2-Fe-III in the extracellular space. Salmochelin s2 Fe III sequestration, spontaneous (no gene). MetaNetX MNXR104248.
- ATP [cytosol] + H2O [cytosol] + Salmochelin-S4-Fe-III [periplasm] -> ADP [cytosol] + H+ [cytosol] + Phosphate [cytosol] + Salmochelin-S4-Fe-III [cytosol]. Salmochelin S4 Fe III transport via ABC system periplasm, encoded by fepB [EcHS_A0643] and fepC [EcHS_A0639] and fepD [EcHS_A0641] and fepG [EcHS_A0640]. MetaNetX MNXR104256.
- ATP [cytosol] + H2O [cytosol] + Salmochelin-S2-Fe-III [periplasm] -> ADP [cytosol] + H+ [cytosol] + Phosphate [cytosol] + Salmochelin-S2-Fe-III [cytosol]. Salmochelin s2 Fe III transport via ABC system periplasm, encoded by fepB [EcHS_A0643] and fepC [EcHS_A0639] and fepD [EcHS_A0641] and fepG [EcHS_A0640]. MetaNetX MNXR104247.
- ATP [cytosol] + Cadmium [cytosol] + H2O [cytosol] -> ADP [cytosol] + Cadmium [periplasm] + H+ [cytosol] + Phosphate [cytosol]. Cadmium (Cd+2) ABC transporter (periplasm) (EC 3.6.3.46, 3.6.3.3), encoded by cadA [EcHS_A3668]. Rhea 12134, 12135; MetaNetX MNXR96495.
- Cadmium [periplasm] -> Cadmium [cytosol]. Cadmium (+2) transport in via permease (no H+), encoded by zupT [EcHS_A3217]. Rhea 28709, 28708; MetaNetX MNXR96499.
- Cadmium [cytosol] + H+ [periplasm] -> Cadmium [periplasm] + H+ [cytosol]. Cadmium (Cd+2) transport out via proton antiport (periplasm), encoded by fieF [EcHS_A4145] or zitB [EcHS_A0806]. Rhea 28740, 28741; MetaNetX MNXR96497.
- ATP [cytosol] + Co2+ [cytosol] + H2O [cytosol] -> ADP [cytosol] + Co2+ [periplasm] + H+ [cytosol] + Phosphate [cytosol]. Cobalt (Co+2) ABC transporter (periplasm), encoded by cadA [EcHS_A3668]. Rhea 32782, 32779; MetaNetX MNXR96819.
- Co2+ [periplasm] -> Co2+ [cytosol]. Cobalt transport in via permease (no H+), encoded by zupT [EcHS_A3217] or corA [EcHS_A4041]. Rhea 28579, 28580; MetaNetX MNXR96821.
- Co2+ [cytosol] + H+ [periplasm] -> Co2+ [periplasm] + H+ [cytosol]. Cobalt (Co+2) transport out via proton antiport (periplasm), encoded by zitB [EcHS_A0806] or fieF [EcHS_A4145]. MetaNetX MNXR96820.
- ATP [cytosol] + H2O [cytosol] + Potassium [periplasm] -> ADP [cytosol] + H+ [cytosol] + Potassium [cytosol] + Phosphate [cytosol]. Potassium ABC transporter (periplasm) (EC 3.6.3.10, 3.6.3.12), encoded by kdpA [EcHS_A0745] and kdpB [EcHS_A0744] and kdpC [EcHS_A0743]. Rhea 16777, 16778; MetaNetX MNXR100657.
- H+ [periplasm] + Potassium [cytosol] -> H+ [cytosol] + Potassium [periplasm]. Potassium transport out via proton antiport (periplasm), encoded by EcHS_A1324 or mdfA [EcHS_A0904] or kefB [EcHS_A3547] or kefC [EcHS_A0053]. Rhea 29470, 29467; MetaNetX MNXR100939.
- H+ [periplasm] + Potassium [periplasm] -> H+ [cytosol] + Potassium [cytosol]. Potassium transport in via proton symport (periplasm), encoded by (sapD [EcHS_A1405] and trkA [EcHS_A3483] and trkH [EcHS_A4072]) or kch [EcHS_A1359] or kup [EcHS_A3963]. Rhea 28490, 28493; MetaNetX MNXR100951.
- H+ [periplasm] + Manganese [cytosol] -> H+ [cytosol] + Manganese [periplasm]. Manganese (Mn+2) transport out via proton antiport (periplasm), encoded by fieF [EcHS_A4145] or zitB [EcHS_A0806]. MetaNetX MNXR101669.
- Manganese [periplasm] -> Manganese [cytosol]. Manganese transport in via permease (no H+), encoded by zupT [EcHS_A3217]. Rhea 28702, 28699; MetaNetX MNXR101670.
- ATP [cytosol] + H2O [cytosol] + Nickel [cytosol] -> ADP [cytosol] + H+ [cytosol] + Nickel [periplasm] + Phosphate [cytosol]. Nickle (Ni+2) ABC transporter (periplasm) (EC 3.6.3.24), encoded by cadA [EcHS_A3668]. Rhea 15560, 15559; MetaNetX MNXR101955.
- Nickel [periplasm] -> Nickel [cytosol]. Nickel (+2) transport in via permease (no H+), encoded by corA [EcHS_A4041]. Rhea 29833, 29831; MetaNetX MNXR101958.
- H+ [periplasm] + Nickel [cytosol] -> H+ [cytosol] + Nickel [periplasm]. Nickle (Ni+2) transport out via proton antiport (periplasm), encoded by fieF [EcHS_A4145] or zitB [EcHS_A0806]. MetaNetX MNXR101956.
- ATP [cytosol] + H2O [cytosol] + Nickel [periplasm] -> ADP [cytosol] + H+ [cytosol] + Nickel [cytosol] + Phosphate [cytosol]. Nickel transport via ABC system (uptake, periplasm) (EC 3.6.3.24), encoded by (nikA [EcHS_A3675] and nikB [EcHS_A3676] and nikC [EcHS_A3677] and nikD [EcHS_A3678] and nikE [EcHS_A3679]) or mgtA [EcHS_A4497]. Rhea 15557, 15558; MetaNetX MNXR101959.
- Nitrite [cytosol] + Nitrate [periplasm] -> Nitrite [periplasm] + Nitrate [cytosol]. Nitrate transport in via nitrite antiport (periplasm), encoded by narK [EcHS_A1333]. Rhea 28746, 28743; MetaNetX MNXR101995.
- H+ [periplasm] + Nitrite [periplasm] <-> H+ [cytosol] + Nitrite [cytosol]. Nitrite transport in via proton symport, reversible (periplasm), encoded by nirC [EcHS_A3563] or narK [EcHS_A1333]. MetaNetX MNXR101984.
- ATP [cytosol] + H2O [cytosol] + Zinc [cytosol] -> ADP [cytosol] + H+ [cytosol] + Phosphate [cytosol] + Zinc [periplasm]. Zinc (Zn+2) ABC transporter, efflux (periplasm) (EC 3.6.3.5), encoded by cadA [EcHS_A3668]. Rhea 20622, 20624; MetaNetX MNXR105277.
- Zinc [periplasm] -> Zinc [cytosol]. Zinc transport in via permease (no H+), encoded by zupT [EcHS_A3217]. Rhea 29353, 29351; MetaNetX MNXR105280.
- H+ [periplasm] + Zinc [cytosol] -> H+ [cytosol] + Zinc [periplasm]. Zinc (Zn+2) transport out via proton antiport (periplasm), encoded by fieF [EcHS_A4145] or zitB [EcHS_A0806]. Rhea 28842, 28840; MetaNetX MNXR105278.
- ATP [cytosol] + H2O [cytosol] + Zinc [periplasm] -> ADP [cytosol] + H+ [cytosol] + Phosphate [cytosol] + Zinc [cytosol]. Zinc (Zn+2) transport via ABC system (periplasm) (EC 3.6.3.5), encoded by znuA [EcHS_A1951] and znuB [EcHS_A1952] and znuC [EcHS_A1950]. Rhea 29796, 29798; MetaNetX MNXR105281.

Genes: cusC, cusF, cusB, cusA, arsC2, grxB, EcHS_A1324, EcHS_A3389, cueO, cadA, fieF, zitB, copA, zupT, pspE, clcA, EcHS_A1666, fes, corA, ssuD, feoB, mntH, fepB, fepC, fepD, fepG, fhuB, fhuC, fhuD, tolC, fhuF, kdpA, kdpB, kdpC, sapD, trkA, trkH, kch, kup, mdfA, kefB, kefC, modA, modB, modC, cysA, cysT, cysW, sbp, cysP, nhaB, nhaA, amt, nikA, nikB, nikC, nikD, nikE, mgtA, narK, nirC, pitB, pstA, pstB, pstC, pstS, ychM, znuA, znuB, znuC, ynfE, EcHS_A1661, dmsB1, dmsC2